Curated chemical-gene interactions, Comparative Toxicogenomics Database
Organism: Homo sapiens

The compound affects the activity of protein:
- TP53 (PMID 35435491)

Compound: carmofur (MeSH C017367)
